Slc10a3 (MGI:MGI:95048)
GO-CAM causal activity model. Organism: Mus musculus.

Annotated activities:
- Slc10a3 acts causally upstream of or within obsolete response to organic substance [direct assay: PMID 18400104]
- Slc10a3 acts causally upstream of or within response to retinoic acid (occurs in stem cell; occurs in embryo) [direct assay: PMID 18400104]